# ZNF544
Organism: Homo sapiens
Identifier: Q6NX49
Protein name: Zinc finger protein 544

Regulation collected from pathway and interaction resources:
1. Transcription factors without a cited paper, each regulates transcription of ZNF544: STAT1 [JASPAR, KEGG, DoRothEA confidence C]

Intercellular roles and location: intracellular